caryophyllene (part 2 of 2)
Rattus norvegicus, Comparative Toxicogenomics Database, MeSH C024714

- bisphenol A diglycidyl ether inhibits the reaction [caryophyllene inhibits the reaction [[Dietary Fats co-treated with Fructose] results in increased collagen fibril organization]], in Aorta (PMID 30343038)
- caryophyllene inhibits the reaction [[Dietary Fats co-treated with Fructose] results in increased collagen fibril organization], in Aorta (PMID 30343038)
- iodopravadoline inhibits the reaction [caryophyllene inhibits the reaction [[Dietary Fats co-treated with Fructose] results in increased collagen fibril organization]], in Aorta (PMID 30343038)
- caryophyllene inhibits the reaction [Isoproterenol results in increased creatine kinase activity], in Serum (PMID 34816538)
- caryophyllene inhibits the reaction [[Ethylene Glycol affects creatine metabolic process] which results in decreased abundance of Creatinine], in Urine (PMID 34468068)
- caryophyllene inhibits the reaction [[Isoproterenol results in increased detection of oxidative stress] which results in increased abundance of Thiobarbituric Acid Reactive Substances], in Heart (PMID 34816538)
- caryophyllene inhibits the reaction [[Dietary Fats co-treated with Fructose] results in decreased glutathione biosynthetic process], in Aorta (PMID 30343038)
- caryophyllene inhibits the reaction [Doxorubicin results in decreased glutathione biosynthetic process] (PMID 30836069)
- caryophyllene inhibits the reaction [Streptozocin results in decreased glutathione biosynthetic process], in Pancreas (PMID 26748309)
- caryophyllene inhibits the reaction [tyloxapol results in decreased glutathione biosynthetic process], in Heart (PMID 28411027)
- iodopravadoline inhibits the reaction [caryophyllene inhibits the reaction [[Dietary Fats co-treated with Fructose] results in decreased glutathione biosynthetic process]], in Aorta (PMID 30343038)
- iodopravadoline inhibits the reaction [caryophyllene inhibits the reaction [Doxorubicin results in decreased glutathione biosynthetic process]] (PMID 30836069)
- 2-chloro-5-nitrobenzanilide inhibits the reaction [caryophyllene inhibits the reaction [[lipopolysaccharide, E coli O55-B5 affects glutathione metabolic process] which results in decreased abundance of Glutathione]], in Brain, Neuroglia, Cell Line, Transformed (PMID 30529211)
- Acetylcysteine promotes the reaction [caryophyllene inhibits the reaction [[lipopolysaccharide, E coli O55-B5 affects glutathione metabolic process] which results in decreased abundance of Glutathione]], in Brain, Neuroglia, Cell Line, Transformed (PMID 30529211)
- caryophyllene inhibits the reaction [[Ethylene Glycol affects glutathione metabolic process] which results in decreased abundance of Glutathione], in Kidney (PMID 34468068)
- caryophyllene inhibits the reaction [[Isoproterenol affects glutathione metabolic process] which results in decreased abundance of Glutathione], in Plasma (PMID 34816538)
- caryophyllene inhibits the reaction [[lipopolysaccharide, E coli O55-B5 affects glutathione metabolic process] which results in decreased abundance of Glutathione], in Brain, Neuroglia, Cell Line, Transformed (PMID 30529211)
- caryophyllene inhibits the reaction [[Rotenone affects glutathione metabolic process] which results in decreased abundance of Glutathione], in Mesencephalon (PMID 27316720)
- Fluoxetine promotes the reaction [caryophyllene inhibits the reaction [[lipopolysaccharide, E coli O55-B5 affects glutathione metabolic process] which results in decreased abundance of Glutathione]], in Brain, Neuroglia, Cell Line, Transformed (PMID 30529211)
- Imipramine promotes the reaction [caryophyllene inhibits the reaction [[lipopolysaccharide, E coli O55-B5 affects glutathione metabolic process] which results in decreased abundance of Glutathione]], in Brain, Neuroglia, Cell Line, Transformed (PMID 30529211)
- iodopravadoline inhibits the reaction [caryophyllene inhibits the reaction [[lipopolysaccharide, E coli O55-B5 affects glutathione metabolic process] which results in decreased abundance of Glutathione]], in Brain, Neuroglia, Cell Line, Transformed (PMID 30529211)
- NG-Nitroarginine Methyl Ester promotes the reaction [caryophyllene inhibits the reaction [[lipopolysaccharide, E coli O55-B5 affects glutathione metabolic process] which results in decreased abundance of Glutathione]], in Brain, Neuroglia, Cell Line, Transformed (PMID 30529211)
- caryophyllene inhibits the reaction [Streptozocin results in decreased glutathione peroxidase activity], in Pancreas (PMID 26748309)
- caryophyllene inhibits the reaction [tyloxapol results in decreased glutathione peroxidase activity], in Heart (PMID 28411027)
- caryophyllene inhibits the reaction [Aflatoxin B1 results in increased glutathione transferase activity], in Liver (PMID 34506763)
- caryophyllene inhibits the reaction [Ethylene Glycol results in decreased glutathione transferase activity], in Kidney (PMID 34468068)
- caryophyllene inhibits the reaction [Streptozocin results in decreased glutathione transferase activity], in Pancreas (PMID 26748309)
- caryophyllene inhibits the reaction [Streptozocin results in decreased L-ascorbic acid biosynthetic process], in Pancreas (PMID 26748309)
- caryophyllene inhibits the reaction [[Aflatoxin B1 affects L-ascorbic acid metabolic process] which results in decreased abundance of Ascorbic Acid], in Liver (PMID 34506763)
- caryophyllene inhibits the reaction [[Isoproterenol affects L-ascorbic acid metabolic process] which results in decreased abundance of Ascorbic Acid], in Plasma (PMID 34816538)
- bisphenol A diglycidyl ether inhibits the reaction [caryophyllene inhibits the reaction [[Dietary Fats co-treated with Fructose] results in increased leukocyte migration involved in inflammatory response]], in Aorta (PMID 30343038)
- caryophyllene inhibits the reaction [[Dietary Fats co-treated with Fructose] results in increased leukocyte migration involved in inflammatory response], in Aorta (PMID 30343038)
- iodopravadoline inhibits the reaction [caryophyllene inhibits the reaction [[Dietary Fats co-treated with Fructose] results in increased leukocyte migration involved in inflammatory response]], in Aorta (PMID 30343038)
- caryophyllene inhibits the reaction [[Dietary Fats co-treated with Fructose] results in increased lipid catabolic process], in Aorta (PMID 30343038)
- caryophyllene inhibits the reaction [Doxorubicin results in increased lipid catabolic process] (PMID 30836069)
- caryophyllene inhibits the reaction [[Ethylene Glycol affects lipid catabolic process] which results in increased abundance of Lipid Peroxides], in Kidney (PMID 34468068)
- caryophyllene inhibits the reaction [[Rotenone affects lipid catabolic process] which results in increased abundance of Malondialdehyde], in Mesencephalon (PMID 27316720)
- caryophyllene inhibits the reaction [Streptozocin results in increased lipid catabolic process], in Pancreas (PMID 26748309)
- caryophyllene inhibits the reaction [Streptozocin results in increased lipid catabolic process], in Plasma (PMID 26748309)
- caryophyllene inhibits the reaction [tyloxapol results in increased lipid catabolic process], in Heart (PMID 28411027)
- iodopravadoline inhibits the reaction [caryophyllene inhibits the reaction [[Dietary Fats co-treated with Fructose] results in increased lipid catabolic process]], in Aorta (PMID 30343038)
- iodopravadoline inhibits the reaction [caryophyllene inhibits the reaction [Doxorubicin results in increased lipid catabolic process]] (PMID 30836069)
- caryophyllene inhibits the reaction [Rotenone results in increased microglial cell activation], in Corpus Striatum, Microglia (PMID 27316720)
- caryophyllene inhibits the reaction [Doxorubicin results in decreased mitochondrion organization], in Heart, Myofibrils (PMID 30836069)
- iodopravadoline inhibits the reaction [caryophyllene inhibits the reaction [Doxorubicin results in decreased mitochondrion organization]], in Heart, Myofibrils (PMID 30836069)
- caryophyllene inhibits the reaction [Rotenone results in increased neuron death], in Substantia Nigra, Dopaminergic Neurons (PMID 27316720)
- caryophyllene inhibits the reaction [Rotenone results in increased neuron death], in Corpus Striatum, Nerve Fibers, Dopaminergic Neurons (PMID 27316720)
- caryophyllene results in increased neuron differentiation, in PC12 Cells (PMID 27871898)
- staurosporine aglycone inhibits the reaction [caryophyllene results in increased neuron differentiation], in PC12 Cells (PMID 27871898)
- caryophyllene results in increased neuron projection development, in PC12 Cells (PMID 27871898)
- caryophyllene results in increased neuron projection extension, in PC12 Cells (PMID 27871898)
- bisphenol A diglycidyl ether inhibits the reaction [caryophyllene inhibits the reaction [[Dietary Fats co-treated with Fructose] results in increased nitric oxide biosynthetic process]], in Aorta (PMID 30343038)
- caryophyllene inhibits the reaction [[Dietary Fats co-treated with Fructose] results in increased nitric oxide biosynthetic process], in Aorta (PMID 30343038)
- iodopravadoline inhibits the reaction [caryophyllene inhibits the reaction [[Dietary Fats co-treated with Fructose] results in increased nitric oxide biosynthetic process]], in Aorta (PMID 30343038)
- 2-chloro-5-nitrobenzanilide inhibits the reaction [caryophyllene inhibits the reaction [[lipopolysaccharide, E coli O55-B5 affects nitric oxide metabolic process] which results in increased abundance of Nitric Oxide]], in Brain, Neuroglia, Cell Line, Transformed (PMID 30529211)
- caryophyllene inhibits the reaction [[lipopolysaccharide, E coli O55-B5 affects nitric oxide metabolic process] which results in increased abundance of Nitric Oxide], in Brain, Neuroglia, Cell Line, Transformed (PMID 30529211)
- Fluoxetine promotes the reaction [caryophyllene inhibits the reaction [[lipopolysaccharide, E coli O55-B5 affects nitric oxide metabolic process] which results in increased abundance of Nitric Oxide]], in Brain, Neuroglia, Cell Line, Transformed (PMID 30529211)
- Imipramine promotes the reaction [caryophyllene inhibits the reaction [[lipopolysaccharide, E coli O55-B5 affects nitric oxide metabolic process] which results in increased abundance of Nitric Oxide]], in Brain, Neuroglia, Cell Line, Transformed (PMID 30529211)
- iodopravadoline inhibits the reaction [caryophyllene inhibits the reaction [[lipopolysaccharide, E coli O55-B5 affects nitric oxide metabolic process] which results in increased abundance of Nitric Oxide]], in Brain, Neuroglia, Cell Line, Transformed (PMID 30529211)
- caryophyllene inhibits the reaction [Aflatoxin B1 results in increased protein-glutamine gamma-glutamyltransferase activity], in Plasma (PMID 34506763)
- caryophyllene inhibits the reaction [tyloxapol results in increased reactive oxygen species biosynthetic process], in Heart (PMID 28411027)
- 2-chloro-5-nitrobenzanilide inhibits the reaction [caryophyllene inhibits the reaction [[lipopolysaccharide, E coli O55-B5 affects reactive oxygen species metabolic process] which results in increased abundance of Reactive Oxygen Species]], in Brain, Neuroglia, Cell Line, Transformed (PMID 30529211)
- Acetylcysteine promotes the reaction [caryophyllene inhibits the reaction [[lipopolysaccharide, E coli O55-B5 affects reactive oxygen species metabolic process] which results in increased abundance of Reactive Oxygen Species]], in Brain, Neuroglia, Cell Line, Transformed (PMID 30529211)
- caryophyllene inhibits the reaction [[Ethylene Glycol affects reactive oxygen species metabolic process] which results in increased abundance of Reactive Oxygen Species], in Kidney (PMID 34468068)
- caryophyllene inhibits the reaction [[lipopolysaccharide, E coli O55-B5 affects reactive oxygen species metabolic process] which results in increased abundance of Reactive Oxygen Species], in Brain, Neuroglia, Cell Line, Transformed (PMID 30529211)
- Fluoxetine promotes the reaction [caryophyllene inhibits the reaction [[lipopolysaccharide, E coli O55-B5 affects reactive oxygen species metabolic process] which results in increased abundance of Reactive Oxygen Species]], in Brain, Neuroglia, Cell Line, Transformed (PMID 30529211)
- Imipramine promotes the reaction [caryophyllene inhibits the reaction [[lipopolysaccharide, E coli O55-B5 affects reactive oxygen species metabolic process] which results in increased abundance of Reactive Oxygen Species]], in Brain, Neuroglia, Cell Line, Transformed (PMID 30529211)
- iodopravadoline inhibits the reaction [caryophyllene inhibits the reaction [[lipopolysaccharide, E coli O55-B5 affects reactive oxygen species metabolic process] which results in increased abundance of Reactive Oxygen Species]], in Brain, Neuroglia, Cell Line, Transformed (PMID 30529211)
- NG-Nitroarginine Methyl Ester promotes the reaction [caryophyllene inhibits the reaction [[lipopolysaccharide, E coli O55-B5 affects reactive oxygen species metabolic process] which results in increased abundance of Reactive Oxygen Species]], in Brain, Neuroglia, Cell Line, Transformed (PMID 30529211)
- caryophyllene inhibits the reaction [Isoproterenol affects regulation of heart rate], in Heart (PMID 34816538)
- caryophyllene inhibits the reaction [Doxorubicin results in decreased superoxide dismutase activity] (PMID 30836069)
- caryophyllene inhibits the reaction [Ethylene Glycol results in decreased superoxide dismutase activity], in Kidney (PMID 34468068)
- caryophyllene inhibits the reaction [Isoproterenol results in decreased superoxide dismutase activity], in Heart (PMID 34816538)
- caryophyllene inhibits the reaction [Rotenone results in decreased superoxide dismutase activity], in Mesencephalon (PMID 27316720)
- iodopravadoline inhibits the reaction [caryophyllene inhibits the reaction [Doxorubicin results in decreased superoxide dismutase activity]] (PMID 30836069)
- caryophyllene inhibits the reaction [[Dietary Fats co-treated with Fructose] results in increased triglyceride biosynthetic process], in Serum (PMID 30343038)
- caryophyllene inhibits the reaction [tyloxapol results in increased triglyceride biosynthetic process], in Heart (PMID 28411027)
- iodopravadoline inhibits the reaction [caryophyllene inhibits the reaction [[Dietary Fats co-treated with Fructose] results in increased triglyceride biosynthetic process]], in Serum (PMID 30343038)
- caryophyllene inhibits the reaction [[Ethylene Glycol affects urea metabolic process] which results in decreased abundance of Urea], in Urine (PMID 34468068)
- caryophyllene inhibits the reaction [[Ethylene Glycol affects urea metabolic process] which results in increased abundance of Urea], in Serum (PMID 34468068)
- caryophyllene inhibits the reaction [Streptozocin results in decreased vitamin E biosynthetic process], in Pancreas (PMID 26748309)
- caryophyllene inhibits the reaction [[Isoproterenol affects vitamin E metabolic process] which results in decreased abundance of Vitamin E], in Plasma (PMID 34816538)
- bisphenol A diglycidyl ether inhibits the reaction [caryophyllene inhibits the reaction [[Dietary Fats co-treated with Fructose] results in increased white fat cell proliferation]], in Adipose Tissue, White (PMID 30343038)
- caryophyllene inhibits the reaction [[Dietary Fats co-treated with Fructose] results in increased white fat cell proliferation], in Adipose Tissue, White (PMID 30343038)
- iodopravadoline inhibits the reaction [caryophyllene inhibits the reaction [[Dietary Fats co-treated with Fructose] results in increased white fat cell proliferation]], in Adipose Tissue, White (PMID 30343038)
